Pathway figure: RNA m6A modification orchestrates the rhythm of immune cell development from hematopoietic stem cells to T and B cells
Paper: RNA m6A modification orchestrates the rhythm of immune cell development from hematopoietic stem cells to T and B cells. Chuanxiang Zhao, et al. Front Immunol. 2022;13:839291. PMC9354743, F2
Candidate Homo sapiens genes, from OCR of the figure and alias matching: METTL3, METTL14, CD4, YTHDF2, TH, PREB, IGH
Candidate Mus musculus genes, from OCR of the figure and alias matching: Mettl3, Mettl14, Cd4, Ythdf2, Th, T2, Preb, Igh

Caption: The regulatory role of m6A modification in HSCs, and T and B lymphocytes. In the HSCs, METTL3 and YTHDF2 promote endothelial-to-hematopoietic transition (EHT) via Notch1a leading to HSC generation. METTL3 and METTL14 enhance the ability of HSC self-renewal through MYC, whereas YTHDF2 inhibits HSC self-renewal by promoting the decay of mRNA encoding transcription factors, including TAL1, GATA2, RUNX1, and STAT5. MPP, multipotent progenitor cells; CMP, common myeloid progenitors; CLP, common lymphoid progenitors. In CD4+ T cells, METTL3 and METTL14 promote naive CD4+ T-cell proliferation by the IL-7/STAT5/SOCS pathway. Meanwhile, METTL3 promotes the differentiation of Th1 and Tfh cells, but represses Th2 and Th17 cell differentiation. METTL14 promotes Tregs differentiation, and METTL3/14 is essential for the suppressive function of Tregs. However, the exact roles of m6A modification in CD8+ T cells is unknown. In B cells, YTHDF2 and RBM15 promote pro-B-to-large-pre-B transition, and METTL14 promotes the transition from large pre-B cells to small pre-B cells via increasing chromatin accessibility of key transcription factors loci (Ikzf3, Irf4, Spib, and Bcl6). However, loss of METTL14 did not affect IgH recombination, but might impair the expression of recombined IgH. IGF2BPs promote the differentiation of MZB and FoB by enhancing the stability of B-cell regulators Pax5 and Arid3a mRNA. Pro-B, progenitor B cells; Large Pre-B, large precursor B cells; Small Pre-B, small precursor B cells; MZB, marginal zone B cells; FoB, follicular B cells.
